SWAP70 (switching B cell complex subunit SWAP70)
Homo sapiens, PhosphoSitePlus regulatory sites

Protein type: GEF; GEF, Rac/Rho
UniProt: Q9UH65

Modified sites with a known effect (1):
- Y426 phosphorylation: VRELEDMyLKLQEAL | function: molecular association, regulation; intracellular localization | process: cytoskeletal reorganization | protein binding: ACTN1 iso2 (disrupted); SWAP-70 (disrupted) | PMID 31932501
